Set: ATIAS_PATHOGEN_NETWORK_CLUSTER_1
Species: Arabidopsis thaliana
Database: PlantGSEA
Description: Enriched GO terms:protein amino acid phosphorylation; cell communication; defense response; response to biotic stimulus; protein serine/threonine kinase activity; plasma membrane from  Atias et al. BMC Syst Biol. 2009; 3: 86
Collection: other

Genes (45):
ADR1-L1, ALA1, ARCK1, AT1G16670, AT1G19020, AT1G34750, AT1G66880, AT1G74360, AT1G76970, AT2G18690, AT2G39210, AT3G19010, AT3G51660, AT3G51890, AT3G60420, AT4G01700, AT4G08850, AT4G23470, AT4G39830, AT5G10695, AT5G25930, AT5G35735, AT5G39670, AT5G42050, BAK1,
BCB, BIR1, BZIP60, CPK4, CRCK3, CRT3, EDA39, EDS1, MSS1, NUDT7, PLDGAMMA1, PSKR1, PUB24, SAG101, SAG21, SOBIR1, SYP121, SYP122, UGT87A2, XBAT34
